Increased, Cellular proliferation / hyperplasia of acinar cells
Key event 1062, AOP-Wiki

Level of organisation: Cellular
Cell type: acinar cell
Component: process cell proliferation (GO:0008283), object acinar cell (CL:0000622), action increased
Upstream events: prolonged, elevation of serun CCK
Downstream events: Increased, Pancreatic acinar tumors

Part of:
- PPARalpha activation leading to pancreatic acinar tumors in the rat and mouse (AOP 166, as key event)